MNXR134349: pyruvate:ubiquinone oxidoreductase

Reaction: ferricytochrome b1 + pyruvate + H2O = ferrocytochrome b1 + CO2 + acetate
Not balanced or not checked.
Compounds:
- ferricytochrome b1 (MNXM114108; chebi:16748)
- pyruvate (MNXM23; chebi:15361), C3H3O3, charge -1, SMILES CC(=O)C(=O)[O-]
- H2O (WATER; mnx:WATER), H2O, charge 0, SMILES [H]O[H]
- ferrocytochrome b1 (MNXM114109; chebi:16762)
- CO2 (MNXM13; chebi:16526), CO2, charge 0, SMILES O=C=O
- acetate (MNXM26; chebi:30089), C2H3O2, charge -1, SMILES CC(=O)[O-]
EC numbers: 1.2.5.1 (pyruvate dehydrogenase (quinone))

The same reaction in each source database:
- ModelSEED rxn02253 (pyruvate:ubiquinone oxidoreductase; Pyruvate:ferricytochrome-b1 oxidoreductase; R03145; pyruvate dehydrogenase (cytochrome)): H2O + Pyruvate + Ferricytochrome b1 = CO2 + Acetate + 2 H+ + Ferrocytochrome b1
